MNXR196767: reaction in the MetaNetX namespace

Reaction: NADH (MNXM10) + 3-dehydro-scyllo-inosose (MNXM1368216) + H(+) (MNXM1) = scyllo-inosose (MNXM1102164) + NAD(+) (MNXM8)
Mass and charge balanced.
Compounds:
- NADH (MNXM10; chebi:57945), C21H27N7O14P2, charge -2, SMILES NC(=O)C1=CN([C@@H]2O[C@H](COP(=O)([O-])OP(=O)([O-])OC[C@H]3O[C@@H](N4C=NC5=C4N=CN=C5N)[C@H](O)[C@@H]3O)[C@@H](O)[C@H]2O)C=CC1
- 3-dehydro-scyllo-inosose (MNXM1368216; chebi:137015), C6H8O6, charge 0, SMILES O=C1[C@H](O)C(=O)[C@H](O)[C@@H](O)[C@@H]1O
- H(+) (MNXM1; mnx:PROTON), H, charge 1, SMILES [H+]
- scyllo-inosose (MNXM1102164; chebi:17811), C6H10O6, charge 0, SMILES O=C1[C@@H](O)[C@H](O)[C@@H](O)[C@H](O)[C@H]1O
- NAD(+) (MNXM8; chebi:57540), C21H26N7O14P2, charge -1, SMILES NC(=O)C1=CC=C[N+]([C@@H]2O[C@H](COP(=O)([O-])OP(=O)([O-])OC[C@H]3O[C@@H](N4C=NC5=C4N=CN=C5N)[C@H](O)[C@@H]3O)[C@@H](O)[C@H]2O)=C1
EC numbers: 1.1.1; 1.1.1.-

The same reaction in each source database:
- KEGG R11770: 2,4,6/3,5-Pentahydroxycyclohexanone + NAD+ <=> 3-Dehydro-scyllo-inosose + NADH + H+
- MetaCyc RXN-14358: scyllo-inosose + NAD+ => 3-dehydro scyllo-inosose + NADH + H+
- Rhea 53284: scyllo-inosose + NAD(+) = 3-dehydro-scyllo-inosose + NADH + H(+)
